EC 4.1.2.37: hydroxynitrilase (BRENDA)
Class: Lyases > Carbon-carbon lyases > Aldehyde-lyases
deleted, now covered by EC 4.1.2.46 [aliphatic (R)-hydroxynitrile lyase] and EC 4.1.2.47 [(S)-hydroxynitrile ketone-lyase (cyanide forming)]
Synonyms: (R)-Oxynitrilase, (S)-HNL, (S)-hydroxynitrilase, (S)-Hydroxynitrile lyase, (S)-Oxynitrilase, Acetone cyanohydrin lyase, acetone-cyanhydrin acetone-lyase, acetone-cyanhydrin lyase, Acetone-cyanohydrin lyase, alpha-Hydroxynitrile lyase, GenBank Z97337-derived protein GI 2244867, HbHNL, HNL, Hydroxynitrile lyase, LuHNL, Lyase, acetone-cyanohydrin, MeHNL, Oxynitrilase